FoxO family signaling
Signed pathway graph from NCI-PID. Organism: Homo sapiens.
Genes (28): AKT1, BCL2L11, BCL6, CAT, CCNB1, CDK2, CDKN1B, CHUK, CTNNB1, FASLG, FBXO32, FOXO1, FOXO3, FOXO4, FOXO6, G6PC1, GADD45A, IKBKB, KAT2B, MST1, PLK1, RBL2, SGK1, SIRT1, SKP2, SOD2, USP7, ZFAND5

- AKT1 activates or gives rise to (+) FOXO4; FOXO3; FOXO1; FOXO6
- FOXO6 activates or gives rise to (+) FOXO6
- response to oxidative stress activates or gives rise to (+) RAL/GTP; FOXO1; FOXO3; FOXO4
- Ran/GTP/Exportin 1 activates or gives rise to (+) FOXO3A/14-3-3; FOXO4/14-3-3 family; FOXO1/14-3-3 family
- GTP activates or gives rise to (+) GDP; RAL/GTP
- RAL/GDP activates or gives rise to (+) GDP; RAL/GTP
- RAL/GTP activates or gives rise to (+) JNK family-active
- CDK2 activates or gives rise to (+) FOXO1
- CHUK activates or gives rise to (+) FOXO3
- CK1 family activates or gives rise to (+) FOXO1/14-3-3 family
- Cbp/p300 activates or gives rise to (+) FOXO1
- FOXO1-3a-4/beta catenin is a complex of CTNNB1, FOXO1-3a-4
- FOXO1-3a-4/beta catenin activates transcription of (+) CDKN1B
- IKBKB activates or gives rise to (+) FOXO3
- JNK family activates or gives rise to (+) JNK family-active
- JNK family-active activates or gives rise to (+) FOXO4
- KAT2B activates or gives rise to (+) FOXO3
- MST1 activates or gives rise to (+) FOXO3
- Ran/GTP activates or gives rise to (+) FOXO4
- SGK1 activates or gives rise to (+) FOXO3
- FOXO3 is released or formed from 14-3-3 family, FOXO3
- FOXO3 activates transcription of (+) MNSOD; CCNB1; BCL6; CAT; FASLG; FBXO32; RBL2; PLK1; BCL2L11
- FOXO3 promotes (+) proteasomal ubiquitin-dependent protein catabolic process (process)
- FOXO3A/SIRT1 is a complex of SIRT1, FOXO3
- FOXO3A/SIRT1 activates transcription of (+) CDKN1B; GADD45A
- FOXO3A/SIRT1 represses transcription of (-) FASLG; BCL2L11
- FOXO3A/14-3-3 is a complex of 14-3-3 family, FOXO3
- USP7 activates or gives rise to (+) FOXO4
- FOXO4 activates or gives rise to (+) FOXO4; FOXO4/14-3-3 family
- FOXO4 activates transcription of (+) BCL6; RBL2; ZFAND5; MNSOD; GADD45A
- FOXO4/14-3-3 family is a complex of 14-3-3 family, FOXO4
- FOXO4/14-3-3 family activates or gives rise to (+) FOXO4
- FOXO1 activates or gives rise to (+) FOXO1
- FOXO1 activates transcription of (+) G6PC
- FOXO1/SIRT1 is a complex of SIRT1, FOXO1
- FOXO1/SIRT1 activates transcription of (+) MNSOD; CDKN1B
- CDKN1B inhibits (-) FOXO1
- FOXO1/SKP2 is a complex of SKP2, FOXO1
- FOXO1/SKP2 promotes (+) proteasomal ubiquitin-dependent protein catabolic process (process)
- FOXO1/14-3-3 family is a complex of 14-3-3 family, FOXO1
- FOXO1/14-3-3 family activates or gives rise to (+) FOXO1/14-3-3 family